A human disease entry

Genes:
- GAMT (guanidinoacetate N-methyltransferase)

Pathways:
- Glycine, serine and threonine metabolism (hsa00260)
- Arginine and proline metabolism (hsa00330)

The disease described above: Guanidinoacetate methyltransferase deficiency
KEGG disease H00834
Category: Inherited metabolic disorder

Guanidinoacetate methyltransferase (GAMT) deficiency is an autosomal recessive inborn error of creatine biosynthesis caused by a deficiency of hepatic guanidinoacetate methyltransferase, resulting in a lack of creatine and an accumulation of guanidinoacetic acid, the precursor of creatine. GAMT deficiency is characterized by developmental arrest or delay in the first few months of life with epilepsy and extrapyramidal movements as common features. Neurologic signs and symptoms are variable, and autistic spectrum disorders are sometimes seen in older affected individuals. Pathophysiology of GAMT deficiency is thought that the accumulation of guanidinoacetate can interact with neuronal GABAA receptors and cause the neurological dysfunction which underlies these symptoms.

Parent group:
- Cerebral creatine deficiency syndrome

Classification:
- Human diseases in ICD-11 classification > 05 Endocrine, nutritional or metabolic diseases > Metabolic disorders > Inborn errors of metabolism > 5C53  Inborn errors of energy metabolism

Comment:
- GAMT deficiency is included in Creatine deficiency syndrome. [DS:H00849]

Cross-references:
- ICD-11: 5C53.4
- MeSH: C537622
- OMIM: 612736

References:
- Kayser MA. Inherited metabolic diseases in neurodevelopmental and neurobehavioral disorders. Semin Pediatr Neurol 15:127-31 (2008) doi:10.1016/j.spen.2008.05.006
- Gordon N. Guanidinoacetate methyltransferase deficiency (GAMT). Brain Dev 32:79-81 (2010) doi:10.1016/j.braindev.2009.01.008
